Pathway: gluconeogenesis
Organism: Staphylococcus aureus (strain USA300 / TCH1516)

Class: Carbohydrate biosynthesis

Member: Fructose-1,6-bisphosphatase class 3, gene fbp (USA300HOU_2505), UniProt A8Z3B1, EC 3.1.3.11
  beta-D-fructose 1,6-bisphosphate + H2O = beta-D-fructose 6-phosphate + phosphate [RHEA:11064]
  Cofactors: Mn(2+)
  Evidence for the pathway: by sequence model
Member: Phosphoenolpyruvate carboxykinase (ATP), gene pckA (USA300HOU_1778), UniProt A8Z4L3, EC 4.1.1.49
  oxaloacetate + ATP = phosphoenolpyruvate + ADP + CO2 [RHEA:18617]
  Cofactors: Mn(2+)
  Location: Cytoplasm
  Function: Involved in the gluconeogenesis. Catalyzes the conversion of oxaloacetate (OAA) to phosphoenolpyruvate (PEP) through direct phosphoryl transfer between the nucleoside triphosphate and OAA.
  Evidence for the pathway: by sequence model
Member: Triosephosphate isomerase, gene tpiA (USA300HOU_0804), UniProt A8Z1A2, EC 5.3.1.1
  D-glyceraldehyde 3-phosphate = dihydroxyacetone phosphate [RHEA:18585]
  Location: Cytoplasm
  Function: Involved in the gluconeogenesis. Catalyzes stereospecifically the conversion of dihydroxyacetone phosphate (DHAP) to D-glyceraldehyde-3-phosphate (G3P).
  Evidence for the pathway: by sequence model
